Pathway figure: Involvement of TGFB/Smad pathway in AA-induced fibrogenesis
Paper: An Integrated View of Aristolochic Acid Nephropathy: Update of the Literature. Inès Jadot, et al. Int J Mol Sci. 2017 Feb;18(2):297. PMC5343833, F6
Text mining of the figure suggests these Homo sapiens genes: SMAD7, MICE, SMAD3

Caption: Involvement of TGF-β/Smad pathway in AA-induced fibrogenesis. TGF-β is overexpressed in AAN contributing to fibrogenesis. Downstream, Smad3 has emerged as a key factor tightly linked to matrix accumulation and deletion of Smad3 protects against several kidney disease. Smad7 negatively regulate Smad3 and KO mice for Smad7 intoxicated with AA presented enhanced progression of renal injury.
